One subsystem of Published model mus_musculus, a genome-scale metabolic model of an organism that the file does not name: 1 reaction.
The model file names no subsystems; reactions are grouped by the subsystem or pathway that their identifiers have in BiGG, VMH, KEGG or MetaCyc, so a group may be only a fragment of its pathway.

1. 3-Oxo-5alpha-steroid:(acceptor) delta4-oxidoreductase
   Reduced acceptor + Androst-4-ene-3,17-dione -> Acceptor + 5alpha-Androstane-3,17-dione  (cytosol)

Subsystem: Steroid degradation